Monocarboxylic acid amide (cpd12354) in ModelSEED biochemistry

formula CH2NOR, charge 0, mass 45.0; SMILES *C(N)=O

KEGG C03620

Consumed in:
- Monocarboxylic acid amide <=> H2O + R-CN (rxn06258, EC 4.2.1.84)
- H2O + H+ + Monocarboxylic acid amide <=> NH3 + Carboxylic acid (rxn06522, EC 3.5.1.4)